Reaction: dihydrozeatin (MNXM1371432) + NADP(+) (MNXM5) = zeatin (MNXM1371471) + H(+) (MNXM1) + NADPH (MNXM738702)
Mass and charge balanced.
Compounds:
- dihydrozeatin (MNXM1371432; chebi:17874), C10H15N5O, charge 0, SMILES C[C@@H](CO)CCNC1=NC=NC2=C1NC=N2
- NADP(+) (MNXM5; chebi:58349), C21H25N7O17P3, charge -3, SMILES NC(=O)C1=CC=C[N+]([C@@H]2O[C@H](COP(=O)([O-])OP(=O)([O-])OC[C@H]3O[C@@H](N4C=NC5=C4N=CN=C5N)[C@H](OP(=O)([O-])[O-])[C@@H]3O)[C@@H](O)[C@H]2O)=C1
- zeatin (MNXM1371471; chebi:15333), C10H13N5O, charge 0, SMILES CC(=CCNC1=NC=NC2=C1N=CN2)CO
- H(+) (MNXM1; mnx:PROTON), H, charge 1, SMILES [H+]
- NADPH (MNXM738702; chebi:57783), C21H26N7O17P3, charge -4, SMILES NC(=O)C1=CN([C@@H]2O[C@H](COP(=O)([O-])OP(=O)([O-])OC[C@H]3O[C@@H](N4C=NC5=C4N=CN=C5N)[C@H](OP(=O)([O-])[O-])[C@@H]3O)[C@@H](O)[C@H]2O)C=CC1

The same reaction in each source database:
- Rhea: dihydrozeatin + NADP(+) = zeatin + NADPH + H(+)

Names: zeatin reductase
EC numbers: 1.3.1.69 (zeatin reductase)
Source identifiers: Rhea 12757
MetaNetX MNXR165555
